Regulog: CcpA - Streptococcaceae (part 2 of 2)
Species: Streptococcaceae
Database: RegPrecise 3
Biological process: Global catabolite repression
Effector: Fructose-1,6-bisphosphate; HPr, phosphocarrier protein
Regulator family: LacI
Regulator type: Transcription factor
Genomes: Streptococcus pyogenes M1 GAS (157 genes); Streptococcus pneumoniae TIGR4 (171 genes); Streptococcus agalactiae 2603V/R (145 genes); Streptococcus mutans UA159 (99 genes); Streptococcus uberis 0140J (139 genes); Lactococcus lactis subsp. cremoris SK11 (59 genes); Lactococcus lactis subsp. lactis Il1403 (54 genes); Streptococcus thermophilus CNRZ1066 (76 genes); Streptococcus mitis B6 (120 genes); Streptococcus sanguinis SK36 (133 genes); Streptococcus suis 05ZYH33 (173 genes); Streptococcus gordonii str. Challis substr. CH1 (134 genes); Streptococcus dysgalactiae subsp. equisimilis GGS_124 (157 genes); Streptococcus equi subsp. zooepidemicus MGCS10565 (144 genes); Streptococcus gallolyticus UCN34 (98 genes)
Most common sites: TTGTAAGGGTTATCAT, AAGAAAACGCTTTACA, ATAAAATCGCTTTCAA, ATGAAAGCGTTATAAT, ATGTAAACGATTACAA, ATTAAAAGGTTTATAA

Regulated gene orthologs, most conserved first:
- ugl (Unsaturated glucuronyl hydrolase (EC 3.2.1.-)): 5 of 15 genomes (SPy0632, SP_0322, SAG1901, SSU05_1220, Sez_1305)
- hylE (PTS system, hyaluronate-oligosaccharide-specific IIB component (EC 2.7.1.69)): 5 of 15 genomes (SPy0631, SP_0323, SAG1900, SSU05_1219, Sez_1306)
- hylF (PTS system, hyaluronate-oligosaccharide-specific IIC component (EC 2.7.1.69)): 5 of 15 genomes (SPy0630, SP_0324, SAG1899, SSU05_1218, Sez_1307)
- hylG (PTS system, hyaluronate-oligosaccharide-specific IID component (EC 2.7.1.69)): 5 of 15 genomes (SPy0629, SP_0325, SAG1898, SSU05_1217, Sez_1308)
- malD (Maltose/maltodextrin ABC transporter, permease protein 2): 5 of 15 genomes (SPy1299, SP_2110, smi_0131, SSU05_2135, SDEG_1301)
- malA (Maltodextrose utilization protein MalA): 5 of 15 genomes (SPy1298, SP_2111, smi_0130, SSU05_2136, SDEG_1300)
- yvaA (Bacterial conserved protein of unknown function (DUF910) family): 5 of 15 genomes (SPy1530, SMU.541, str0727, SDEG_1516, Sez_0586)
- pabB (Para-aminobenzoate synthase component I (EC 4.1.3.-); Anthranilate/para-aminobenzoate synthases component I/ Chorismate binding enzyme, putative): 5 of 15 genomes (SPy1990, LACR_C07, SSA_0413, SGO_0307, SDEG_0217)
- tkt (Transketolase (EC 2.2.1.1)): 5 of 15 genomes (SPy_1676, SUB1427, LACR_1734, L0043, GALLO_0400)
- rnc (Ribonuclease III (EC 3.1.26.3)): 5 of 15 genomes (SPy0531, SAG0723, SSU05_1192, SDEG_0572, GALLO_1551)
- yibB (Chromosome segregation ATPase): 5 of 15 genomes (SPy0532, SAG0724, SSU05_1190, SDEG_0573, GALLO_1550)
- SPy1546 (Predicted acetyltransferase (EC 2.3.1.-)): 5 of 15 genomes (SPy1546, SAG2164, SSU05_0625, SDEG_1547, Sez_0569)
- msmX (Multiple sugar ABC transporter, membrane-spanning permease protein MsmF): 5 of 15 genomes (SPy1595, SP_0090, L129753, smi_1995, SDEG_1583)
- msmY (Multiple sugar ABC transporter, membrane-spanning permease protein MsmG): 5 of 15 genomes (SPy1593, SP_0091, L128777, smi_1994, SDEG_1582)
- msmZ (Multiple sugar ABC transporter, substrate-binding protein): 5 of 15 genomes (SPy1592, SP_0092, L127223, smi_1993, SDEG_1581)
- drrA (Daunorubicin resistance ATP-binding protein drrA): 5 of 15 genomes (SP_0636, SAG0659, SSU05_0259, SGO_1744, Sez_1404)
- drrB (Daunorubicin resistance transmembrane protein drrB): 5 of 15 genomes (SP_0637, SAG0660, SSU05_0257, SGO_1743, Sez_1403)
- drrC (Daunorubicin resistance transmembrane protein drrC): 5 of 15 genomes (SP_0638, SAG0661, SSU05_0256, SGO_1742, Sez_1402)
- mtlD (Mannitol-1-phosphate 5-dehydrogenase (EC 1.1.1.17)): 5 of 15 genomes (SP_0397, SUB0994, LACR_0030, L33416, GALLO_0996)
- yjbK (Adenylate cyclase): 5 of 15 genomes (SP_1096, smi_1183, SSA_1211, SSU05_1061, SGO_1223)
- yrhG (Predicted permease): 5 of 15 genomes (SP_1215, SMU.89c, smi_1009, SSA_1098, SGO_1137)
- rbsB (Ribose ABC transport system, periplasmic ribose-binding protein RbsB (TC 3.A.1.2.1)): 5 of 15 genomes (SAG0114, SUB1307, L82310, SDEG_1533, Sez_0473)
- eda2 (4-Hydroxy-2-oxoglutarate aldolase (EC 4.1.3.16) / 2-dehydro-3-deoxyphosphogluconate aldolase (EC 4.1.2.14)): 5 of 15 genomes (SAG0700, SUB1204, SSU05_1160, SDEG_1365, Sez_0688)
- uxaC (Uronate isomerase (EC 5.3.1.12)): 5 of 15 genomes (SAG0701, SUB1203, SSU05_1159, SDEG_1364, Sez_0689)
- uxuA (Mannonate dehydratase (EC 4.2.1.8)): 5 of 15 genomes (SAG0702, SUB1202, SSU05_1157, SDEG_1362, Sez_0690)
- gpmA (2,3-bisphosphoglycerate-dependent phosphoglycerate (EC 5.4.2.1)): 5 of 15 genomes (SUB1263, LACR_0382, L0011, SSA_0688, SSU05_1638)
- ascB (6-phospho-beta-glucosidase (EC 3.2.1.86)): 5 of 15 genomes (L121426, str1631, SSA_0395, SGO_0297, SDEG_1386)
- citN (Mg2+/citrate complex secondary transporter): 4 of 15 genomes (SPy1180, SMU.1013c, SDEG_0992, Sez_0988)
- SPy1879 (Predicted membrane protein): 4 of 15 genomes (SPy1879, SAG1765, SDEG_1933, GALLO_1994)
- kduI (5-keto-4-deoxyuronate isomerase (EC 5.3.1.17)): 4 of 15 genomes (SPy0637, SAG1905, SSU05_1224, SDEG_0651)
- kdgK (2-dehydro-3-deoxygluconate kinase (EC 2.7.1.45)): 4 of 15 genomes (SPy0638, SAG1906, SSU05_1223, SDEG_0652)
- kdgA (2-dehydro-3-deoxyphosphogluconate aldolase (EC 4.1.2.14)): 4 of 15 genomes (SPy0639, SAG1907, SSU05_1222, SDEG_0653)
- hyl (Hyaluronate lyase precursor (EC 4.2.2.1)): 4 of 15 genomes (SPy1032, SP_0314, SSU05_1215, SDEG_0654)
- codY (Amino acid metabolism global transcriptional regulator CodY, CodY family): 4 of 15 genomes (SPy1777, SP_1584, SMU.1824c, GALLO_1876)
- pncA (Nicotinamidase (EC 3.5.1.19)): 4 of 15 genomes (SPy1776, SP_1583, SMU.1823, GALLO_1875)
- yvaB (Rhodanese-like domain protein): 4 of 15 genomes (SPy1528, SMU.543, SDEG_1514, Sez_0588)
- atoB (3-ketoacyl-CoA thiolase (EC 2.3.1.16) / Acetyl-CoA acetyltransferase (EC 2.3.1.9)): 4 of 15 genomes (SPy1637, SUB1394, SDEG_1700, Sez_1437)
- atoD (Butyrate-acetoacetate CoA-transferase subunit A (EC 2.8.3.9)): 4 of 15 genomes (SPy1638, SUB1395, SDEG_1701, Sez_1436)
- atoA (Butyrate-acetoacetate CoA-transferase subunit B (EC 2.8.3.9)): 4 of 15 genomes (SPy1639, SUB1396, SDEG_1702, Sez_1435)
- bdhA (D-beta-hydroxybutyrate dehydrogenase (EC 1.1.1.30)): 4 of 15 genomes (SPy1640, SUB1397, SDEG_1703, Sez_1434)
- bdhP (D-beta-hydroxybutyrate permease): 4 of 15 genomes (SPy1641, SUB1398, SDEG_1704, Sez_1433)
- adh (Alcohol dehydrogenase, Zn-dependent (EC 1.1.1.1)): 4 of 15 genomes (SPy1111, SAG1637, smi_0203, Sez_0045)
- ptsA (Predicted mannose/fructose-specific PTS system, IIA component): 4 of 15 genomes (SPy1057, SAG1951, SDEG_1215, Sez_1187)
- ptsB (Predicted mannose/fructose-specific PTS system, IIB component): 4 of 15 genomes (SPy1058, SAG1950, SDEG_1214, Sez_1186)
- ptsC (Predicted mannose/fructose-specific PTS system, IIC component): 4 of 15 genomes (SPy1059, SAG1949, SDEG_1213, Sez_1185)
- ptsD (Predicted mannose/fructose-specific PTS system, IID component): 4 of 15 genomes (SPy1060, SAG1948, SDEG_1212, Sez_1184)
- hcaD (NADH peroxidase (EC 1.11.1.1)): 4 of 15 genomes (SPy1681, SAG0276, SSU05_0720, SDEG_1739)
- lctO (Lactate 2-monooxygenase (EC 1.13.12.4)): 4 of 15 genomes (SPy0414, SP_0715, smi_1435, SDEG_0467)
- SPy1339 (Dihydrolipoamide acyltransferase): 4 of 15 genomes (SPy1339, SMU.799c, SDEG_1320, Sez_1291)
- celQ (Predicted cellobiose repressor, ROK family): 4 of 15 genomes (SP_0473, SSA_0267, SSU05_0211, Sez_1431)
- bglA (6-phospho-beta-glucosidase (EC 3.2.1.86)): 4 of 15 genomes (SP_0303, SMU.1601, SGO_1582, GALLO_1217)
- adhE (Alcohol dehydrogenase (EC 1.1.1.1); Acetaldehyde dehydrogenase (EC 1.2.1.10)): 4 of 15 genomes (SP_2026, SAG0053, smi_0231, SSA_0068)
- msmK (Multiple sugar ABC transporter, ATP-binding protein): 4 of 15 genomes (SP_1580, smi_1592, SSA_0072, SGO_0352)
- SP_0238 (Predicted transcriptional regulator, ACT family): 4 of 15 genomes (SP_0238, str0112, Sez_0395, GALLO_0236)
- galR (Galactose utilization transcriptional regulator GalR, LacI family): 4 of 15 genomes (SP_1854, smi_0519, SSU05_0359, GALLO_0197)
- mtlA (Mannitol-specific PTS system, IIBC component (EC 2.7.1.69)): 4 of 15 genomes (SP_0394, SUB0997, LACR_0027, GALLO_0993)
- mtlR (Mannitol operon antiterminator, BglG family): 4 of 15 genomes (SP_0395, SUB0996, LACR_0028, GALLO_0994)
- mtlF (Mannitol-specific PTS system, mannitol-specific IIA component (EC 2.7.1.69)): 4 of 15 genomes (SP_0396, SUB0995, LACR_0029, GALLO_0995)
- agaL (Alpha-galactosidase (EC 3.2.1.22)): 4 of 15 genomes (SP_1898, SMU.877, SSA_1002, SSU05_1560)
- msmE (Multiple sugar ABC transporter, substrate-binding protein): 4 of 15 genomes (SP_1897, SMU.878, SSA_1003, SSU05_1558)
- msmF (Multiple sugar ABC transporter, permease protein 2): 4 of 15 genomes (SP_1896, SMU.879, SSA_1004, SSU05_1557)
- msmG (Multiple sugar ABC transporter, permease protein 1): 4 of 15 genomes (SP_1895, SMU.880, SSA_1005, SSU05_1556)
- yjhC (Predicted oxidoreductase (EC 1.1.1.-)): 4 of 15 genomes (SP_1325, smi_0797, SSA_0077, SGO_0123)
- merA (Mercuric ion reductase (EC 1.16.1.1)): 4 of 15 genomes (SP_1588, str0557, SSU05_0692, SGO_1283)
- SPy0278 (Conserved hypothetical protein): 4 of 15 genomes (SAG0137, SUB0338, smi_1818, SSA_1960)
- arcR (Arginine catabolism (ADI pathway) transcriptional regulator ArcR, Crp-Fnr family): 4 of 15 genomes (SAG2161, SUB1329, SSA_0736, SGO_1594)
- rbsC (Ribose ABC transport system, permease protein RbsC (TC 3.A.1.2.1)): 4 of 15 genomes (SAG0115, SUB1308, L83296, Sez_0472)
- udk (Uridine kinase (EC 2.7.1.48) [C1]): 4 of 15 genomes (SAG0826, LACR_1825, L108994, GALLO_0750)
- butA (2,3-butanediol dehydrogenase, S-alcohol forming, (R)-acetoin-specific (EC 1.1.1.4) / Acetoin (diacetyl) reductase (EC 1.1.1.5)): 4 of 15 genomes (SAG0523, L118271, str0909, GALLO_0485)
- uidB (Glucuronide permease): 4 of 15 genomes (SAG0696, SSU05_1167, SDEG_1369, Sez_0684)
- kdgK2 (2-dehydro-3-deoxygluconate kinase (EC 2.7.1.45)): 4 of 15 genomes (SAG0697, SSU05_1164, SDEG_1368, Sez_0685)
- uidA (Beta-glucuronidase (EC 3.2.1.31)): 4 of 15 genomes (SAG0698, SSU05_1163, SDEG_1367, Sez_0686)
- uidR (Transcriptional regulator, GntR family): 4 of 15 genomes (SAG0699, SSU05_1162, SDEG_1366, Sez_0687)
- yscN (Predicted oxidoreductase, aldo/keto reductase family): 4 of 15 genomes (SAG1681, SUB1533, LACR_0133, SSU05_2143)
- lacD1 (tagatose1,6-diphosphatealdolase): 4 of 15 genomes (SMU.116, SUB1454, SGO_1523, GALLO_0180)
- manR (Predicted N-acetylgalactosamine utilization transcriptional regulator ManR, GntR family): 4 of 15 genomes (SUB0041, SSA_0052, SSU05_0448, SGO_0042)
- SUB1370 (Hypothetical protein / zinc carboxypeptidase): 4 of 15 genomes (SUB1370, SSA_2020, SSU05_1311, SGO_0388)
- pepD2 (Dipeptidase (EC 3.4.-.-)): 4 of 15 genomes (SUB1738, SSA_1593, SGO_0724, SDEG_2038)
- xylH (4-oxalocrotonate tautomerase (EC 5.3.2.-); Xylose transport system permease protein xylH): 4 of 15 genomes (SUB0869, str1128, SDEG_0898, GALLO_1032)
- aphA (Class B acid phosphatase precursor (EC 3.1.3.2)): 3 of 15 genomes (SPy1113, SAG0635, SDEG_1259)
- yhcR (5'-nucleotidase (EC 3.1.3.5)): 3 of 15 genomes (SPy0872, SDEG_0825, Sez_1088)
- araR (Arabinoside utilization transcriptional regulator AraR, GntR family): 3 of 15 genomes (SPy1602, SDEG_1589, Sez_1508)
- hylZ (Hyaluronoglucosaminidase (EC 3.2.1.35)): 3 of 15 genomes (SPy1600, SDEG_1588, Sez_1507)
- bglB (Beta-glucosidase (EC 3.2.1.21)): 3 of 15 genomes (SPy1599, SDEG_1587, Sez_1506)
- arsC (Arsenate reductase (EC 1.20.4.1)): 3 of 15 genomes (SPy0891, SAG1181, str1118)
- ohl (Oligohyaluronate lyase (EC 4.2.2.-)): 3 of 15 genomes (SPy0628, SP_0327, SAG1897)
- dexC (Neopullulanase (EC 3.2.1.135)): 3 of 15 genomes (SPy1304, SDEG_1304, Sez_1265)
- celB2 (Cellobiose-specific PTS, component EIIB): 3 of 15 genomes (SPy1324, SSU05_2075, Sez_1281)
- celA2 (Cellobiose-specific PTS, component EIIA): 3 of 15 genomes (SPy1323, SSU05_2074, Sez_1280)
- SPy1322 (Conserved hypothetical protein): 3 of 15 genomes (SPy1322, SSU05_2072, Sez_1279)
- sagA (Streptolysin S precursor): 3 of 15 genomes (SPy0738, SDEG_0705, Sez_0490)
- sagB (Streptolysin S biosynthesis protein): 3 of 15 genomes (SPy0739, SDEG_0706, Sez_0491)
- sagC (Streptolysin S biosynthesis protein): 3 of 15 genomes (SPy0740, SDEG_0707, Sez_0492)
- sagD (Streptolysin S biosynthesis protein): 3 of 15 genomes (SPy0741, SDEG_0708, Sez_0493)
- sagE (Streptolysin S putative self-immunity protein): 3 of 15 genomes (SPy0742, SDEG_0709, Sez_0494)
- sagF (Streptolysin S biosynthesis protein): 3 of 15 genomes (SPy0743, SDEG_0710, Sez_0495)
- sagG (Streptolysin S export ABC trasporter, ATP-binding protein): 3 of 15 genomes (SPy0744, SDEG_0711, Sez_0496)
- sagH (Streptolysin S export ABC trasporter, permease protein 1): 3 of 15 genomes (SPy0745, SDEG_0712, Sez_0497)
- sagI (Streptolysin S export ABC trasporter, permease protein 2): 3 of 15 genomes (SPy0746, SDEG_0713, Sez_0498)
- SPy1603 (Conserved hypothetical protein): 3 of 15 genomes (SPy1603, SDEG_1590, Sez_1509)
- mngB (2-O-(6-phospho-mannosyl)-D-glycerate hydrolase (EC 3.2.1.170)): 3 of 15 genomes (SPy1604, SDEG_1591, Sez_1510)
- queA (S-adenosylmethionine:tRNA ribosyltransferase-isomerase (EC 5.-.-.-)): 3 of 15 genomes (SP_1416, smi_0713, GALLO_0664)
- shetA (Exfoliative toxin A): 3 of 15 genomes (SP_0410, SAG1215, smi_1720)
- hexB (Beta-hexosaminidase (EC 3.2.1.52)): 3 of 15 genomes (SP_0057, SSU05_0630, SGO_0405)
- arcD (Arginine/ornithine antiporter): 3 of 15 genomes (SP_2152, SSA_0740, SGO_1590)
- arcT (Xaa-His dipeptidase (EC 3.4.13.3)): 3 of 15 genomes (SP_2153, SSA_0741, SGO_1589)
- ywcC (6-phosphogluconolactonase (EC 3.1.1.31)): 3 of 15 genomes (SP_1506, LACR_2456, L11851)
- malM (4-alpha-glucanotransferase (amylomaltase) (EC 2.4.1.25)): 3 of 15 genomes (SP_2107, smi_0134, SSU05_2132)
- malP (Maltodextrin phosphorylase (EC 2.4.1.1)): 3 of 15 genomes (SP_2106, smi_0135, SSU05_1444)
- hexA (Endo-beta-N-acetylglucosaminidase (EC 3.2.1.96)): 3 of 15 genomes (SP_0498, smi_0345, SGO_0208)
- msmR (MSM (multiple sugar metabolism) operon regulatory protein): 3 of 15 genomes (SP_1899, SMU.876, SSA_1001)
- nanP (PTS system, N-acetylglucosamine-specific IIABC component (EC 2.7.1.69)): 3 of 15 genomes (SP_1684, SSU05_1401, Sez_0242)
- natA (Na+ export ABC transporter, ATP-binding protein): 3 of 15 genomes (SP_1717, LACR_1946, smi_1800)
- natB (Na+ export ABC transporter, permease protein): 3 of 15 genomes (SP_1716, LACR_1945, smi_1799)
- susT1 (Fructooligosaccharides ABC transporter, permease protein 1): 3 of 15 genomes (SP_1798, SUB0304, SSU05_1340)
- susT2 (Fructooligosaccharides ABC transporter, permease protein 2): 3 of 15 genomes (SP_1797, SUB0305, SSU05_1339)
- susX (Fructooligosaccharides ABC transporter, substrate-binding protein): 3 of 15 genomes (SP_1796, SUB0306, SSU05_1338)
- susH (Fructooligosaccharides hydrolase): 3 of 15 genomes (SP_1795, SUB0307, SSU05_1337)
- aspC (Aspartate aminotransferase (EC 2.6.1.1)): 3 of 15 genomes (SAG1676, SUB1529, SGO_0429)
- sacC (Fructanase (EC 3.2.1.80) / Levanase (EC 3.2.1.65)): 3 of 15 genomes (SMU.78, SUB0135, GALLO_0112)
- yieF (Predicted NADH-dependent flavin oxidoreductase): 3 of 15 genomes (SMU.179, SUB0907, GALLO_1928)
- frd2 (Predicted NADPH-dependent FMN reductase): 3 of 15 genomes (SMU.180, SUB0908, GALLO_1929)
- pck (Phosphoenolpyruvate carboxykinase (EC 4.1.1.49)): 3 of 15 genomes (SMU.1389, SUB1583, GALLO_0747)
- fruR2 (Predicted fructose utilization transcriptional regulator FruR2, RpiR family): 3 of 15 genomes (SMU.112c, LACR_2247, L47971)
- sorD (Sorbitol-6-phosphate 2-dehydrogenase (EC 1.1.1.140)): 3 of 15 genomes (SMU.308, SUB1705, Sez_0204)
- srlM (Sorbitol operon transcription regulator): 3 of 15 genomes (SMU.309, SUB1704, Sez_0205)
- srlR (Glucitol operon activator protein): 3 of 15 genomes (SMU.310, SUB1703, Sez_0206)
- srlA (Glucitol/sorbitol-specific PTS system, IIC component (EC 2.7.1.69)): 3 of 15 genomes (SMU.311, SUB1702, Sez_0207)
- srlE (Glucitol/sorbitol-specific PTS system, IIBC components (EC 2.7.1.69)): 3 of 15 genomes (SMU.312, SUB1701, Sez_0208)
- srlB (Glucitol/sorbitol-specific PTS system, IIA component (EC 2.7.1.69)): 3 of 15 genomes (SMU.313, SUB1700, Sez_0209)
- SDEG_1360 (Hydrolase, haloacid dehalogenase-like family): 3 of 15 genomes (SUB1199, SDEG_1360, Sez_0692)
- lacA1 (Galactose-6-phosphate isomerase, LacA subunit (EC 5.3.1.26)): 3 of 15 genomes (SUB1457, SGO_1526, GALLO_0177)
- lacB1 (Galactose-6-phosphate isomerase, LacB subunit (EC 5.3.1.26)): 3 of 15 genomes (SUB1456, SGO_1525, GALLO_0178)
- lacC1 (Putative tagatose-6-phosphate kinase): 3 of 15 genomes (SUB1455, SGO_1524, GALLO_0179)
- aat (Aspartate aminotransferase (EC 2.6.1.1)): 3 of 15 genomes (SUB0687, LACR_2317, L91456)
- malR (Maltose utilization transcriptional regulator MalR, LacI family): 3 of 15 genomes (SUB0235, str1014, GALLO_0148)
- str0660 (hypothetical protein): 3 of 15 genomes (str0660, SGO_1378, GALLO_1436)
- cas5 (CRISPR/Cas system-associated RAMP superfamily protein Cas5): 2 of 15 genomes (SPy1566, Sez_0549)
- cas8c (CRISPR/Cas system-associated protein Cas8c): 2 of 15 genomes (SPy1565, Sez_0550)
- cas7 (CRISPR/Cas system-associated RAMP superfamily protein Cas7): 2 of 15 genomes (SPy1564, Sez_0551)
- regR (Transcriptional regulator of hyaluronate and KDG utilization, LacI family): 2 of 15 genomes (SPy0627, SAG1896)
- amyA (Cyclodextrin glucanotransferase( EC:2.4.1.19 )): 2 of 15 genomes (SPy1302, Sez_1264)
- SAG2073 (Predicted deoxynucleoside utilization transcriptional regulator, GntR family): 2 of 15 genomes (SPy1870, SAG2073)
- udp (Uridine phosphorylase (EC 2.4.2.3)): 2 of 15 genomes (SPy1869, SAG2072)
- nupC (Na+ dependent nucleoside transporter): 2 of 15 genomes (SPy1868, SAG2071)
- deoC (Deoxyribose-phosphate aldolase (EC 4.1.2.4)): 2 of 15 genomes (SPy1867, SAG2070)
- yajC (Preprotein translocase subunit YajC (TC 3.A.5.1.1)): 2 of 15 genomes (SP_0326, SSU05_1216)
- fucA (L-fuculose phosphate aldolase (EC 4.1.2.17)): 2 of 15 genomes (SP_2166, SGO_0150)
- tkt2 (Transketolase (EC 2.2.1.1)): 2 of 15 genomes (SP_1615, SMU.291)
- celZ2 (PTS system, cellobiose-specific IIC component (EC 2.7.1.69)): 2 of 15 genomes (SP_0474, SSU05_0212)
- SP_0475 (Hypothetical protein): 2 of 15 genomes (SP_0475, SSU05_0213)
- nanA2 (N-acetylneuraminate lyase (EC 4.1.3.3)): 2 of 15 genomes (SP_1329, smi_0794)
- nanT (Predicted sialic acid transporter): 2 of 15 genomes (SP_1328, smi_0795)
- cas9 (CRISPR/Cas system-associated protein Cas9): 2 of 15 genomes (SAG0894, SMU.1405c)
- csn2 (CRISPR/Cas system-associated protein Csn2): 2 of 15 genomes (SAG0897, SMU.1402c)
- ahpC (Alkyl hydroperoxide reductase protein C (EC 1.6.4.-)): 2 of 15 genomes (SAG1833, SUB1752)
- ahpF (Alkyl hydroperoxide reductase protein F (EC 1.6.4.-)): 2 of 15 genomes (SAG1834, SUB1753)
- pdhD (Dihydrolipoamide dehydrogenase of acetoin dehydrogenase (EC 1.8.1.4)): 2 of 15 genomes (SMU.1424, SSA_1137)
- pdhA (Acetoin dehydrogenase E1 component alpha-subunit (EC 1.2.4.-)): 2 of 15 genomes (SMU.1423, SSA_1138)
- pdhB (Acetoin dehydrogenase E1 component beta-subunit (EC 1.2.4.-)): 2 of 15 genomes (SMU.1422, SSA_1139)
- pdhC (Dihydrolipoamide acetyltransferase component (E2) of acetoin dehydrogenase complex (EC 2.3.1.-)): 2 of 15 genomes (SMU.1421, SSA_1140)
- SDEG_1359 (Beta-hexosaminidase (EC 3.2.1.52)): 2 of 15 genomes (SUB1198, SDEG_1359)
- malQ (4-alpha-glucanotransferase (amylomaltase) (EC 2.4.1.25)): 2 of 15 genomes (LACR_0723, L93919)
- cas5-2 (CRISPR/Cas system-associated protein Cas9): 2 of 15 genomes (str0657, SGO_1381)
- lacZ (Beta-galactosidase (EC 3.2.1.23)): 2 of 15 genomes (smi_1534, SGO_1486)
- idlD (L-iditol 2-dehydrogenase (EC 1.1.1.14)): 2 of 15 genomes (SSA_0572, SGO_0440)
- spxB (Pyruvate oxidase (EC 1.2.3.3)): 2 of 15 genomes (SSA_0391, SGO_0292)
- fmpA (Predicted mannose specific PTS system, IIA component): 2 of 15 genomes (SSA_0219, GALLO_0117)
- fmpB (Predicted mannose specific PTS system, IIB component): 2 of 15 genomes (SSA_0220, GALLO_0118)
- fmpC (Predicted mannose specific PTS system, IIC component): 2 of 15 genomes (SSA_0221, GALLO_0119)
- fmpD (Predicted mannose specific PTS system, IID component): 2 of 15 genomes (SSA_0222, GALLO_0120)
- fmpE (Predicted mannose specific PTS system, putative EII component): 2 of 15 genomes (SSA_0224, GALLO_0121)
- celD2 (Cellobiose-specific PTS, component EIIC): 2 of 15 genomes (SSU05_2071, Sez_1278)
- atoE (Short chain fatty acids transporter): 1 of 15 genomes (SPy0137)
- pnuC (Ribosyl nicotinamide transporter): 1 of 15 genomes (SPy1329)
- SP_0759 (Hypothetical protein): 1 of 15 genomes (SP_0759)
- fucK (L-fuculokinase (EC 2.7.1.51)): 1 of 15 genomes (SP_2167)
- fucU (L-fucose mutarotase (EC 5.1.3.-)): 1 of 15 genomes (SP_2165)
- fucV (Predicted L-fucose-specific phosphotransferase system, EIIA component): 1 of 15 genomes (SP_2164)
- fucW (Predicted L-fucose-specific phosphotransferase system, EIIB component): 1 of 15 genomes (SP_2163)
- fucX (Predicted L-fucose-specific phosphotransferase system, EIIC component): 1 of 15 genomes (SP_2162)
- fucY (Predicted L-fucose-specific phosphotransferase system, EIID component): 1 of 15 genomes (SP_2161)
- fucO (Alpha-L-fucosidase): 1 of 15 genomes (SP_2160)
- fucL (Fucolectin-related protein): 1 of 15 genomes (SP_2159)
- fucI (L-fucose isomerase (EC 5.3.1.25)): 1 of 15 genomes (SP_2158)
- bglG (Predicted transcription antiterminator, BglG family): 1 of 15 genomes (SP_1621)
- alsA (Predictes allulose PTS system, component IIA): 1 of 15 genomes (SP_1620)
- alsB (Predictes allulose PTS system, component IIA): 1 of 15 genomes (SP_1619)
- alsC (Predictes allulose PTS system, component IIB): 1 of 15 genomes (SP_1618)
- alsD (Predictes allulose PTS system, component IIBC): 1 of 15 genomes (SP_1617)
- alsE (Allulose-6-phosphate 3-epimerase (EC 5.1.3.-)): 1 of 15 genomes (SP_1616)
- neuA (Sialidase (EC 3.2.1.18)): 1 of 15 genomes (SP_1326)
- SMU.1232c (Conserved hypothetical protein): 1 of 15 genomes (SP_0830)
- fucR (L-fucose utilization transcriptional regulator FucR, DeoR family): 1 of 15 genomes (SP_2168)
- fucZ (Lactaldehyde dehydrogenase involved in fucose or rhamnose utilization (EC 1.2.1.22)): 1 of 15 genomes (SP_2157)
- cpdB (2',3'-cyclic-nucleotide 2'-phosphodiesterase (EC 3.1.4.16)): 1 of 15 genomes (SAG1941)
- cstA (Carbon starvation protein A): 1 of 15 genomes (SAG1015)
- fruK2 (Fructose-1-phosphate kinase (EC 2.7.1.56)): 1 of 15 genomes (SMU.113)
- fruA2 (Fructose-specific PTS system, IIBC component): 1 of 15 genomes (SMU.114)
- fruB2 (Fructose-specific PTS system, IIA component): 1 of 15 genomes (SMU.115)
- butB (2,3-butanediol dehydrogenase, R-alcohol forming, (R)- and (S)-acetoin-specific (EC 1.1.1.4)): 1 of 15 genomes (L117145)
- lacS (Lactose and galactose permease, GPH translocator family): 1 of 15 genomes (str1398)
- lacLM (Beta-galactosidase (EC 3.2.1.23)): 1 of 15 genomes (str1397)
- hppG (Oligopeptide ABC transporter, periplasmic oligopeptide-binding protein OppA (TC 3.A.1.5.1)): 1 of 15 genomes (SSA_1949)
- hex (Beta-hexosaminidase): 1 of 15 genomes (SSA_1065)
- ydgE (Hypothetical protein): 1 of 15 genomes (SSU05_1549)
- pepD (Dipeptidase): 1 of 15 genomes (SGO_0162)
- gbp (Glucan binding protein): 1 of 15 genomes (SGO_0477)
- cas3 (CRISPR-associated helicase Cas3): 1 of 15 genomes (Sez_0548)
- cas4 (CRISPR-associated RecB family exonuclease Cas4): 1 of 15 genomes (Sez_0552)
